MNXR160146: reaction in the MetaNetX namespace

Reaction: Myristoyl-CoA + acetyl-CoA = 3-oxo-palmitoyl-coa + CoA
Not balanced or not checked.
Compounds:
- Myristoyl-CoA (MNXM1093407; biggM:myrstcoa)
- acetyl-CoA (MNXM1104266; chebi:57288), C23H34N7O17P3S, charge -4, SMILES CC(=O)SCCNC(=O)CCNC(=O)[C@H](O)C(C)(C)COP(=O)([O-])OP(=O)([O-])OC[C@H]1O[C@@H](N2C=NC3=C2N=CN=C3N)[C@H](O)[C@@H]1OP(=O)([O-])[O-]
- 3-oxo-palmitoyl-coa (MNXM1093450; biggM:o3xopalmcoa)
- CoA (MNXM727276; chebi:57287), C21H32N7O16P3S, charge -4, SMILES CC(C)(COP(=O)([O-])OP(=O)([O-])OC[C@H]1O[C@@H](N2C=NC3=C2N=CN=C3N)[C@H](O)[C@@H]1OP(=O)([O-])[O-])[C@@H](O)C(=O)NCCC(=O)NCCS

The same reaction in each source database:
- BiGG OCAM: Acetyl-CoA + Myristoyl-CoA = Coenzyme A + 3-oxo-palmitoyl-coa
